Ca15 (MGI:MGI:1931324)
GO-CAM causal activity model. Organism: Mus musculus.

Annotated activities:
- Ca15 has carbonate dehydratase activity [PMID 16083424]
Other statements:
- Ca15 (located in membrane) [PMID 16083424]
- Ca15 (located in plasma membrane) [PMID 16083424]